# HES1 (hes family bHLH transcription factor 1)

Organism: Homo sapiens
Source: PhosphoSitePlus regulatory sites

Modified sites with a known effect (4):
- S37 phosphorylation: TASEHRKsSKPIMEK | domain HLH | function: molecular association, regulation | process: cytoskeletal reorganization; transcription, altered | other binding: DNA (disrupted) | note: in vivo neurite outgrowth | PMID 9389649
- S38 phosphorylation: ASEHRKSsKPIMEKR | domain HLH | function: molecular association, regulation | process: cytoskeletal reorganization; transcription, altered | other binding: DNA (disrupted) | note: in vivo neurite outgrowth | PMID 9389649
- K86 ubiquitylation: DILEMTVkHLRNLQR | domain HLH | function: protein degradation | process: cell differentiation, induced | PMID 29070679
- K109 ubiquitylation: TDPSVLGkYRAGFSE | domain Hairy_orange | function: protein degradation | process: cell differentiation, induced | PMID 29070679

Protein type: Cell development/differentiation; Motility/polarity/chemotaxis; Transcription factor
UniProt: Q14469
